1,2-di-(9Z,12Z-octadecadienoyl)-sn-glycero-3-phosphoethanolamine + S-adenosyl-L-methionine = 1,2-di-(9Z,12Z-octadecadienoyl)-sn-glycero-3-phospho-N-methylethanolamine + S-adenosyl-L-homocysteine + H(+)
Rhea reaction RHEA:70739

Left side:
- 1,2-di-(9Z,12Z-octadecadienoyl)-sn-glycero-3-phosphoethanolamine [1,2-dilinoleoyl-sn-glycero-3-phosphoethanolamine zwitterion]: CHEBI:172403; formula C41H74NO8P, charge 0; SMILES CCCCC/C=C\C/C=C\CCCCCCCC(=O)OC[C@H](COP(=O)([O-])OCC[NH3+])OC(=O)CCCCCCC/C=C\C/C=C\CCCCC
- S-adenosyl-L-methionine [S-adenosyl-L-methionine zwitterion]: CHEBI:59789; formula C15H23N6O5S, charge 1; SMILES C[S+](CC[C@H]([NH3+])C(=O)[O-])C[C@H]1O[C@@H](n2cnc3c(N)ncnc32)[C@H](O)[C@@H]1O
Right side:
- 1,2-di-(9Z,12Z-octadecadienoyl)-sn-glycero-3-phospho-N-methylethanolamine [1,2-di-(9Z,12Z-octadecadienoyl)-sn-glycero-3-phospho-N-methylethanolamine zwitterion]: CHEBI:189848; formula C42H76NO8P, charge 0; SMILES CCCCC/C=C\C/C=C\CCCCCCCC(=O)OC[C@H](COP(=O)([O-])OCC[NH2+]C)OC(=O)CCCCCCC/C=C\C/C=C\CCCCC
- S-adenosyl-L-homocysteine [S-adenosyl-L-homocysteine zwitterion]: CHEBI:57856; formula C14H20N6O5S, charge 0; SMILES Nc1ncnc2c1ncn2[C@@H]1O[C@H](CSCC[C@H]([NH3+])C(=O)[O-])[C@@H](O)[C@H]1O
- H(+) [hydron]: CHEBI:15378; formula H, charge 1; SMILES [H+]
Reaction SMILES (left to right): CCCCC/C=C\C/C=C\CCCCCCCC(=O)OC[C@H](COP(=O)([O-])OCC[NH3+])OC(=O)CCCCCCC/C=C\C/C=C\CCCCC.C[S+](CC[C@H]([NH3+])C(=O)[O-])C[C@H]1O[C@@H](N2C=NC3=C2N=CN=C3N)[C@H](O)[C@@H]1O>>CCCCC/C=C\C/C=C\CCCCCCCC(=O)OC[C@H](COP(=O)([O-])OCC[NH2+]C)OC(=O)CCCCCCC/C=C\C/C=C\CCCCC.NC1=NC=NC2=C1N=CN2[C@@H]1O[C@H](CSCC[C@H]([NH3+])C(=O)[O-])[C@@H](O)[C@H]1O.[H+]
Status: approved, chemically balanced.
Gene Ontology function: GO:0004608 phosphatidylethanolamine N-methyltransferase activity
Specific form of: a 1,2-diacyl-sn-glycero-3-phosphoethanolamine + S-adenosyl-L-methionine = a 1,2-diacyl-sn-glycero-3-phospho-N-methylethanolamine + S-adenosyl-L-homocysteine + H(+) (RHEA:11164)

Enzymes curated in Swiss-Prot (4 proteins, 4 organisms):
- Bos taurus (Bovine): PEMT, Phosphatidylethanolamine N-methyltransferase (Q7YRH6; physiological direction left-to-right; by similarity)
- Homo sapiens (Human): PEMT, Phosphatidylethanolamine N-methyltransferase (Q9UBM1; physiological direction left-to-right; by similarity)
- Mus musculus (Mouse): Pemt, Phosphatidylethanolamine N-methyltransferase (Q61907; physiological direction left-to-right; by similarity)
- Rattus norvegicus (Rat): Pemt, Phosphatidylethanolamine N-methyltransferase (Q08388; physiological direction left-to-right; curator inference; PMID:3182818)

Literature: PMID:3182818
